Reaction: Periplasmic O antigen group O:60 polysaccharide with a very long chain length (100 repeat units) + 99 undecaprenyl diphosphate = 100 Cytoplasmic O antigen group O:60 repeat unit on undecaprenyl diphosphate carrier
Not balanced or not checked.
Compounds:
- Periplasmic O antigen group O:60 polysaccharide with a very long chain length (100 repeat units) (MNXM1092388; biggM:OA60_VL)
- undecaprenyl diphosphate (MNXM1364680; chebi:53042), C55H92O7P2, charge 0, SMILES CC(C)=CCCC(C)=CCCC(C)=CCCC(C)=CCCC(C)=CCCC(C)=CCCC(C)=CCCC(C)=CCCC(C)=CCCC(C)=CCCC(C)=CCOP(=O)(O)OP(=O)(O)O
- Cytoplasmic O antigen group O:60 repeat unit on undecaprenyl diphosphate carrier (MNXM1094399; biggM:udcpdpglcnacc_b1_3_glc_b1_3_man_a1_3_fuc3nfo)

The same reaction in each source database:
- BiGG: 99 Undecaprenyl diphosphate + Periplasmic O antigen group O:60 polysaccharide with a very long chain length (100 repeat units) = 100 Cytoplasmic O antigen group O:60 repeat unit on undecaprenyl diphosphate carrier

Names: O-antigen group O:60 polymerase yielding a very long O antigen chain length (100 repeat units)

Source identifiers: BiGG OA60PVL
MetaNetX MNXR160068
